Pathway: LPS lipid A biosynthesis
Organism: Francisella tularensis subsp. holarctica (strain FTNF002-00 / FTA)

Class: Bacterial outer membrane biogenesis

Member: Bifunctional protein GlmU, gene glmU (FTA_0480), UniProt A7NAF3, EC 2.7.7.23, 2.3.1.157
  alpha-D-glucosamine 1-phosphate + acetyl-CoA = N-acetyl-alpha-D-glucosamine 1-phosphate + CoA + H(+) [RHEA:13725]
  N-acetyl-alpha-D-glucosamine 1-phosphate + UTP + H(+) = UDP-N-acetyl-alpha-D-glucosamine + diphosphate [RHEA:13509]
  Cofactors: Mg(2+)
  Location: Cytoplasm
  Evidence for the pathway: by sequence model
Member: Lipid-A-disaccharide synthase, gene lpxB (FTA_0573), UniProt A7NAP6, EC 2.4.1.182
  a lipid X + a UDP-2-N,3-O-bis[(3R)-3-hydroxyacyl]-alpha-D-glucosamine = a lipid A disaccharide + UDP + H(+) [RHEA:67828]
  Evidence for the pathway: by sequence model
Member: UDP-3-O-acylglucosamine N-acyltransferase, gene lpxD (FTA_0570), UniProt A7NAP3, EC 2.3.1.191
  a UDP-3-O-[(3R)-3-hydroxyacyl]-alpha-D-glucosamine + a (3R)-hydroxyacyl-[ACP] = a UDP-2-N,3-O-bis[(3R)-3-hydroxyacyl]-alpha-D-glucosamine + holo-[ACP] + H(+) [RHEA:53836]
  Function: Catalyzes the N-acylation of UDP-3-O-acylglucosamine using 3-hydroxyacyl-ACP as the acyl donor. Is involved in the biosynthesis of lipid A, a phosphorylated glycolipid that anchors the lipopolysaccharide to the outer membrane of the cell.
  Evidence for the pathway: by sequence model
